eletriptan
Rattus norvegicus, Comparative Toxicogenomics Database, MeSH C115647

Eletriptan results in decreased expression of mRNA:
- Calca (PMID 14715155)

Interactions in context:
- GR 127935 inhibits the reaction [eletriptan results in decreased expression of CALCA mRNA] (PMID 14715155)
- isamoltane inhibits the reaction [eletriptan results in decreased expression of CALCA mRNA] (PMID 14715155)
- eletriptan binds to and results in increased activity of HTR1B protein (PMID 11301495)
- eletriptan binds to and results in increased activity of HTR1D protein (PMID 11301495)
